methyl jasmonate
organism not stated, Comparative Toxicogenomics Database, MeSH C072239

Methyl jasmonate metabolite results in increased susceptibility to protein:
- TNFSF10 (PMID 22079975)

Interactions in context:
- methyl jasmonate metabolite promotes the reaction [TNFSF10 protein results in decreased expression of BCL2L1 protein] (PMID 22079975)
- methyl jasmonate metabolite promotes the reaction [TNFSF10 protein results in increased cleavage of BID protein] (PMID 22079975)
- methyl jasmonate metabolite promotes the reaction [TNFSF10 protein results in decreased expression of BIRC2 protein] (PMID 22079975)
- [benzoylcarbonyl-aspartyl-glutamyl-valyl-aspartyl-fluoromethyl ketone results in decreased activity of CASP3 protein] inhibits the reaction [methyl jasmonate metabolite results in increased susceptibility to TNFSF10 protein] (PMID 22079975)
- methyl jasmonate metabolite promotes the reaction [TNFSF10 protein results in decreased expression of CASP3 protein] (PMID 22079975)
- methyl jasmonate metabolite promotes the reaction [TNFSF10 protein results in increased activity of CASP3 protein] (PMID 22079975)
- [benzyloxycarbonyl-isoleucyl-glutamyl-threonyl-aspartic acid fluoromethyl ketone results in decreased activity of CASP8 protein] inhibits the reaction [methyl jasmonate metabolite results in increased susceptibility to TNFSF10 protein] (PMID 22079975)
- methyl jasmonate metabolite promotes the reaction [TNFSF10 protein results in decreased expression of CASP8 protein] (PMID 22079975)
- methyl jasmonate metabolite promotes the reaction [TNFSF10 protein results in increased activity of CASP8 protein] (PMID 22079975)
- [benzyloxycarbonyl-leucyl-glutamyl-histidyl-aspartic acid fluoromethyl ketone results in decreased activity of CASP9 protein] inhibits the reaction [methyl jasmonate metabolite results in increased susceptibility to TNFSF10 protein] (PMID 22079975)
- methyl jasmonate metabolite promotes the reaction [TNFSF10 protein results in decreased expression of CASP9 protein] (PMID 22079975)
- methyl jasmonate metabolite promotes the reaction [TNFSF10 protein results in increased activity of CASP9 protein] (PMID 22079975)
- methyl jasmonate metabolite promotes the reaction [TNFSF10 protein results in increased cleavage of PARP1 protein] (PMID 22079975)
- methyl jasmonate metabolite promotes the reaction [TNFSF10 protein results in increased cleavage of PLCG1 protein] (PMID 22079975)
- Acetylcysteine results in decreased susceptibility to [methyl jasmonate metabolite co-treated with TNFSF10 protein] (PMID 22079975)
- methyl jasmonate metabolite promotes the reaction [TNFSF10 protein results in decreased expression of XIAP protein] (PMID 22079975)
